# BAX-DNAJA2-HSPA1B complex
Organism: Mammalia
Source: CORUM 5.0

Subunits:
BAX
DNAJA2
HSPA1B